Pathway: chorismate biosynthesis
Organism: Nicotiana tabacum (Common tobacco)

Class: Metabolic intermediate biosynthesis

Sub-pathway: chorismate from D-erythrose 4-phosphate and phosphoenolpyruvate
Step 1 of 7: Phospho-2-dehydro-3-deoxyheptonate aldolase 1, chloroplastic, gene DHAPS-1, UniProt P27608, EC 2.5.1.54
  D-erythrose 4-phosphate + phosphoenolpyruvate + H2O = 7-phospho-2-dehydro-3-deoxy-D-arabino-heptonate + phosphate [RHEA:14717]
  Regulation: Activation by tryptophan (a hysteretic factor).
  Location: Plastid, chloroplast
Step 6 of 7: 3-phosphoshikimate 1-carboxyvinyltransferase 1, chloroplastic, gene EPSPS-1, UniProt P23981, EC 2.5.1.19
  3-phosphoshikimate + phosphoenolpyruvate => 5-O-(1-carboxyvinyl)-3-phosphoshikimate + phosphate [RHEA:21256]
  Location: Plastid, chloroplast
  Evidence for the pathway: by similarity
Step 6 of 7: 3-phosphoshikimate 1-carboxyvinyltransferase 2, gene EPSPS-2, UniProt P23281, EC 2.5.1.19
  3-phosphoshikimate + phosphoenolpyruvate => 5-O-(1-carboxyvinyl)-3-phosphoshikimate + phosphate [RHEA:21256]
  Location: Plastid, chloroplast
  Evidence for the pathway: by similarity
